Induction of NLRP3 inflammasome complex by the inorganic crystal HZ
Malarial Pigment Hemozoin and the Innate Inflammatory Response. Martin Olivier, et al. Front Immunol. 2014;5:25. PMC3913902, F4

Induction of NLRP3 inflammasome complex by the inorganic crystal HZ. HZ induces IL-1β production via the NLRP3/ASC inflammasome: activation of caspase-1 results in the cleavage of pro-IL-1β. Pro-IL-1β expression is resultant of the TLR4- and TNFα-activated NF-κB pathway or the IFNγ-stimulated STAT-1α pathway. The HZ-activated NLRP3 inflammasome is dependent on potassium efflux, ROS generation, HZ internalization, and cathepsin B activation. HZ internalization and the induction of SRC kinase signaling are mediated by lipid rafts. An ITAM-containing receptor could also be the starting point of SRC kinase cascade. HZ is internalized within a phagosome-like vesicle surrounded by LAMP-1. HZ activation of the SRC kinase Lyn leads to Syk phosphorylation. Subsequently, Syk positively modulates cathepsin B activation, which could result in the induction of the NLRP3 inflammasome. HZ is also capable of activating the NLRP3 inflammasome through PI3 kinase. The involvement of malarial DNA, which can adhere to HZ, in the activation of an intracellular receptor and its biological relevance are controversial and only reported for dendritic cells, which are present in limited numbers in the blood. HZ can interact with a large number of inflammatory-related biomarkers found in the circulation of P. falciparum-infected patients. However, the effect of these biomarkers on NLRP3 inflammasome activation is still unknown. Continuous arrows indicate a positive modulation. Dotted arrows indicate a hypothetical effect. Dotted arrows with a question mark indicate an unknown or controversial effect.

Possible Homo sapiens genes, matched automatically to the figure's text: LYN, SRC, SYK, TXNIP, NLRP3
